Organism: Escherichia coli K-12 MG1655
Source: RegulonDB 14.5
Location: 77367-78799, forward strand
Promoter sequences: the transcription start is the capital letter

Genes in order:
1. sgrS (b4577): small regulatory RNA SgrS
2. sgrT (b4662): PtsG glucose transporter inhibitor
3. setA (b0070): sugar exporter SetA

Transcription units:
- sgrS, sgrT, setA, from promoter sgrSp (sigma70), start 0 from sgrS, sequence gaactcctgtgcaaaagacagcaattttattttccctatattaagtcaataattcctaacGatgaagcaagggggtgcccc; activated by SgrR; repressed by Cra. Weak evidence, PMID 15522088, 20971900, 17209026.
- sgrS, sgrT, setA, from promoter sgrSp2 (sigma38), start 0 from sgrS, sequence gaactcctgtgcaaaagacagcaattttattttccctatattaagtcaataattcctaacGatgaagcaagggggtgcccc; activated by ppGpp, DksA, SgrR; repressed by Cra. Weak evidence, PMID 15522088, 20971900, 17209026.

Operon: sgrST-setA
